A KEGG ortholog group

Diseases:
  Autophagic vacuolar myopathy (H01781)

Functional classification:
  KEGG Orthology (KO) > Brite Hierarchies > Protein families: genetic information processing > Membrane trafficking
  Membrane trafficking > Autophagy > Other autophagy associated proteins > Others

Name of this ortholog: vacuolar ATPase assembly integral membrane protein VMA21
KEGG ortholog K23952
Symbol: VMA21

Genes in model organisms:
  Homo sapiens (human): VMA21
  Mus musculus (house mouse): Vma21
  Drosophila melanogaster (fruit fly): CG13829, CG42359, CG5969
  Caenorhabditis elegans (nematode): R07E5.19
  Saccharomyces cerevisiae (budding yeast): VMA21
  Arabidopsis thaliana (thale cress): AT1G05780, AT2G31710
  Rattus norvegicus (rat): Vma21
  Danio rerio (zebrafish): vma21
  Schizosaccharomyces pombe (fission yeast): vma21
  Oryza sativa japonica (Japanese rice): 4336970

References:
  Ramachandran N et al. VMA21 deficiency prevents vacuolar ATPase assembly and causes autophagic vacuolar myopathy. Acta Neuropathol 125:439-57 (2013) doi:10.1007/s00401-012-1073-6
